Organism: Escherichia coli K-12 MG1655
General function: positive regulation of gene expression
Specific function: Seems to be involved in the regulation of AidB.

## Gene Ontology
Function: integral component of membrane; plasma membrane; positive regulation of gene expression

Protein: Protein AbrB (abrB, b0715, UniProt P75747)